# acetyl-CoA/propionyl-CoA/long-chain acyl-CoA carboxylase, biotin carboxylase, biotin carboxyl carrier protein
KEGG ortholog K11263
Symbol: bccA, pccA, accA3
EC: 6.4.1.2, 6.4.1.3, 6.4.1.-, 6.3.4.14

Reactions catalysed:
* ATP + Acetyl-CoA + HCO3- <=> ADP + Orthophosphate + Malonyl-CoA (R00742)
* ATP + Propanoyl-CoA + HCO3- <=> ADP + Orthophosphate + (S)-Methylmalonyl-CoA (R01859)
* ATP + Holo-[carboxylase] + HCO3- <=> ADP + Orthophosphate + Carboxybiotin-carboxyl-carrier protein (R04385)
* ATP + Very-long-chain acyl-CoA + HCO3- <=> ADP + Orthophosphate + Very-long-chain alpha-carboxyacyl-CoA (R13256)

Pathways:
* Fatty acid biosynthesis (map00061)
* Mycolic acid biosynthesis (map00074)
* Valine, leucine and isoleucine degradation (map00280)
* Pyruvate metabolism (map00620)
* Glyoxylate and dicarboxylate metabolism (map00630)
* Propanoate metabolism (map00640)
* Metabolic pathways (map01100)
* Biosynthesis of secondary metabolites (map01110)
* Microbial metabolism in diverse environments (map01120)
* Carbon metabolism (map01200)
* Fatty acid metabolism (map01212)

Modules:
* Fatty acid biosynthesis, initiation (M00082)
* Propanoyl-CoA metabolism, propanoyl-CoA => succinyl-CoA (M00741)
* Meromycolic acid biosynthesis, initiation and elongation FAS II (KasA) (M00885)
* Meromycolic acid biosynthesis, initiation and elongation FAS II (KasA and KasB) (M00886)
* Mycolic acid biosynthesis, meromycolic acid + alpha-carboxyacyl-CoA + trehalose => TMM => TDM/mAGP/GMM (M00887)

Functional classification:
* Enzymes > 6. Ligases > 6.3  Forming carbon-nitrogen bonds > 6.3.4  Other carbon-nitrogen ligases > 6.3.4.14  biotin carboxylase
* Enzymes > 6. Ligases > 6.4  Forming carbon-carbon bonds > 6.4.1  Ligases that form carbon-carbon bonds (only sub-subclass identified to date) > 6.4.1.2  acetyl-CoA carboxylase
* Enzymes > 6. Ligases > 6.4  Forming carbon-carbon bonds > 6.4.1  Ligases that form carbon-carbon bonds (only sub-subclass identified to date) > 6.4.1.3  propionyl-CoA carboxylase

Genes in model organisms:
* Mycobacterium tuberculosis H37Rv: accA3

Cross-references:
* COG: COG4770
* GO: 0003989 0004658 0004075

References:
* Hou J et al. Propionyl coenzyme A (propionyl-CoA) carboxylase in Haloferax mediterranei: Indispensability for propionyl-CoA assimilation and impacts on global metabolism. Appl Environ Microbiol 81:794-804 (2015) doi:10.1128/AEM.03167-14
* Daniel J et al. AccD6, a member of the Fas II locus, is a functional carboxyltransferase subunit of the acyl-coenzyme A carboxylase in Mycobacterium tuberculosis. J Bacteriol 189:911-7 (2007) doi:10.1128/JB.01019-06
* Oh TJ et al. Identification and characterization of Rv3281 as a novel subunit of a biotin-dependent acyl-CoA Carboxylase in Mycobacterium tuberculosis H37Rv. J Biol Chem 281:3899-908 (2006) doi:10.1074/jbc.M511761200
* Bazet Lyonnet B et al. Functional reconstitution of the Mycobacterium tuberculosis long-chain acyl-CoA carboxylase from multiple acyl-CoA subunits. FEBS J 284:1110-1125 (2017) doi:10.1111/febs.14046
